17-alpha-Hydroxyprogesterone
Chrysemys picta, Comparative Toxicogenomics Database, MeSH D019326

Interactions in context:
- 17-alpha-Hydroxyprogesterone inhibits the reaction [[6-fluorotestosterone co-treated with Norgestrel] binds to and results in increased activity of AR protein] (PMID 33049310)
- 17-alpha-Hydroxyprogesterone binds to and results in increased activity of ESR1 protein (PMID 33049310)
